Ortholog: PRA1 family protein 3
KEGG ortholog K20393
Symbol: ARL6IP5, PRAF3

[Functional classification]
* KEGG Orthology (KO) > Brite Hierarchies > Protein families: genetic information processing > Membrane trafficking
* Membrane trafficking > Endoplasmic reticulum (ER) - Golgi transport > Others > Others

[Genes in model organisms]
* Homo sapiens (human): ARL6IP5
* Mus musculus (house mouse): Arl6ip5
* Drosophila melanogaster (fruit fly): Jwa
* Caenorhabditis elegans (nematode): praf-3
* Arabidopsis thaliana (thale cress): PRA1.A3, PRA1.A1, PRA1.A2
* Rattus norvegicus (rat): Arl6ip5
* Danio rerio (zebrafish): arl6ip5b, arl6ip5a
* Oryza sativa japonica (Japanese rice): 4327478, 4338980

[Cross-references]
* TC: 9.A.49.1.3

[References]
* Butchbach ME et al. Molecular cloning, gene structure, expression profile and functional characterization of the mouse glutamate transporter (EAAT3) interacting protein GTRAP3-18. Gene 292:81-90 (2002) doi:10.1016/s0378-1119(02)00669-8
* Akiduki S and Ikemoto MJ. Modulation of the neural glutamate transporter EAAC1 by the addicsin-interacting protein ARL6IP1. J Biol Chem 283:31323-32 (2008) doi:10.1074/jbc.M801570200
